Pathway: GMP biosynthesis
Organism: Cereibacter sphaeroides (strain ATCC 17023 / DSM 158 / JCM 6121 / CCUG 31486 / LMG 2827 / NBRC 12203 / NCIMB 8253 / ATH 2.4.1.) (Rhodobacter sphaeroides)

Class: Purine metabolism

Sub-pathway: GMP from XMP (L-Gln route)
Step 1 of 1: GMP synthase [glutamine-hydrolyzing], gene guaA (RHOS4_16060), UniProt Q3J210, EC 6.3.5.2
  XMP + L-glutamine + ATP + H2O = GMP + L-glutamate + AMP + diphosphate + 2 H(+) [RHEA:11680]
  Function: Catalyzes the synthesis of GMP from XMP.
  Evidence for the pathway: by sequence model
